NANOG
Type: protein
Organism: Homo sapiens
Identifier: Q9H9S0
Protein name: Homeobox protein NANOG

Targets:
NANOG up-regulates Pluripotency (phenotype) (indirect). PMID 16153702, PMID 25126380
NANOG increases the expression of DNMT1 by transcriptional regulation. PMID 22795133
NANOG increases the expression of NANOG by transcriptional regulation. PMID 16840789
NANOG represses the expression of AFP by transcriptional regulation (indirect). PMID 15983365
NANOG represses the expression of CDX2 by transcriptional regulation (indirect). PMID 15983365
NANOG represses the expression of CGA by transcriptional regulation (indirect). PMID 15983365
NANOG represses the expression of CGB Family (protein family) by transcriptional regulation (indirect). PMID 15983365
NANOG represses the expression of FOXA2 by transcriptional regulation (indirect). PMID 22795133
NANOG represses the expression of GATA2 by transcriptional regulation (indirect). PMID 15983365
NANOG represses the expression of GATA4 by transcriptional regulation (indirect). PMID 22795133, PMID 15983365
NANOG represses the expression of GATA6 by transcriptional regulation (indirect). PMID 22795133, PMID 15983365
NANOG represses the expression of LAMB1 by transcriptional regulation (indirect). PMID 15983365
NANOG represses the expression of PAX6 by transcriptional regulation (indirect). PMID 22795133
NANOG represses the expression of SOX17 by transcriptional regulation (indirect). PMID 22795133